Organism: Streptococcus pneumoniae serotype 4 (strain ATCC BAA-334 / TIGR4)

Sub-pathway: CoA from (R)-pantothenate
Step 1 of 5: Pantothenate kinase, gene coaA (SP_0839), UniProt Q97RH6, EC 2.7.1.33
  (R)-pantothenate + ATP = (R)-4'-phosphopantothenate + ADP + H(+) [RHEA:16373]
  Location: Cytoplasm
Step 4 of 5: Phosphopantetheine adenylyltransferase, gene coaD (SP_1968), UniProt Q97NQ2, EC 2.7.7.3
  (R)-4'-phosphopantetheine + ATP + H(+) = 3'-dephospho-CoA + diphosphate [RHEA:19801]
  Cofactors: Mg(2+)
  Location: Cytoplasm
  Evidence for the pathway: by sequence model
Step 5 of 5: Dephospho-CoA kinase, gene coaE (SP_0971), UniProt Q97R60, EC 2.7.1.24
  3'-dephospho-CoA + ATP = ADP + CoA + H(+) [RHEA:18245]
  Location: Cytoplasm
  Evidence for the pathway: by sequence model

Pathway: coenzyme A biosynthesis (cofactor biosynthesis) in Streptococcus pneumoniae serotype 4 (strain ATCC BAA-334 / TIGR4).
